Curated chemical-gene interactions, Comparative Toxicogenomics Database
Organism: Rattus norvegicus

Interactions in context:
- [the compound results in decreased activity of BDKRB1 protein] inhibits the reaction [Valsartan results in increased abundance of Cyclic GMP] (PMID 16982965)
- [the compound results in decreased activity of BDKRB1 protein] which results in decreased susceptibility to Valsartan (PMID 16982965)

Compound: bradykinin, Leu(8)-des-Arg(9)- (MeSH C051090)
